Schematic overview of the VEGF pathway
Angiogenesis-Related Pathways in the Pathogenesis of Ovarian Cancer. Nikos G. Gavalas, et al. Int J Mol Sci. 2013 Aug;14(8):15885-15909. PMC3759892, F2

Candidate Homo sapiens genes, from OCR of the figure and alias matching: PLCB3, PLCB4, PLCG1, PLCB2, PLCB1, PLCD1, VEGFC, FLT1, PRKCA, MAP2K1, VEGFB, PLCE1, PLCD3, PRKCH, PRKCI, PRKCZ, PRKD3, VEGFA, AKT2, PRKCQ, MAP2K2, PRKCG, PGF, AKT3, NOS3, JAK2, PRKCE, PIK3CA, PLCG2, AKT1, VEGFD, RAF1, PIK3CD, PLCD4, PLCZ1, PIK3R5, PIK3R4, PIK3CG, PIK3R3, PIK3CB, PRKCB, PRKCD, FLT4, KDR, PIK3R6
